Fate of glucose
Roles of Pyruvate, NADH, and Mitochondrial Complex I in Redox Balance and Imbalance in β Cell Function and Dysfunction. Xiaoting Luo, et al. J Diabetes Res. 2015;2015:512618. PMC4629043, F2

Fate of glucose. The major pathways shown in this diagram are glycolysis, the TCA cycle, and the pentose phosphate pathway. Additionally, glucose can be used as sources for fatty acid synthesis and lactate and alanine formation and can also be stored as glycogen in liver and skeletal muscle (not shown in the diagram). The pathways in blue (the polyol pathway and the hexosamine pathway) can be significant ones for glucose utilization under diabetic conditions.
